Reaction: Coenzyme A + 2-Isopropylmalate <-> H2O + Acetyl-CoA + alpha-Ketovaline (SABIO-RK)

Mycobacterium tuberculosis: 2-isopropylmalate synthase (EC 2.3.3.13).
  - Acetyl-CoA + H2O + alpha-Ketovaline => 2-Isopropylmalate + Coenzyme A; rate law Michaelis-Menten; recombinant; pH 7.5, 25 °C; Km(Rb+) 0.014 ± 0.001 M, concentration(Acetyl-CoA) 0.001 M, kcat/Km(Rb+) 150 ± 10.7 M^-1 s^-1, kcat 2.05 ± 0.03 s^-1, concentration(alpha-Ketovaline) 0.0005 M, concentration(unknown compound) 2e-08 M, concentration(Rb+) 0 to 0.1 M
  - H2O + Acetyl-CoA + alpha-Ketovaline => Coenzyme A + 2-Isopropylmalate; rate law Michaelis-Menten; recombinant; pH 7.4, 25 °C; concentration(unknown compound) 2e-08 M, concentration(Acetyl-CoA) 0.001 M, kcat 1.1 ± 0.05 s^-1, concentration(alpha-Ketovaline) 0.0005 M, kcat/Km(Mn2+) 0.034 ± 0.006 M^-1 s^-1, concentration(Mn2+) 0 to 0.003 M, Km(Mn2+) 0.00032 ± 5.8e-05 M
  - H2O + alpha-Ketovaline + Acetyl-CoA => 2-Isopropylmalate + Coenzyme A; rate law Michaelis-Menten; recombinant; pH 7.4, 25 °C; concentration(Acetyl-CoA) 0.001 M, concentration(unknown compound) 2e-08 M, kcat/Km(Mg2+) 0.014 ± 0.001 M^-1 s^-1, Km(Mg2+) 0.000245 ± 2e-05 M, kcat 3.4 ± 0.03 s^-1, concentration(Mg2+) 0 to 0.02 M, concentration(alpha-Ketovaline) 0.0005 M
  - Acetyl-CoA + alpha-Ketovaline + H2O => 2-Isopropylmalate + Coenzyme A; rate law Michaelis-Menten; recombinant; pH 7.4, 25 °C; concentration(Acetyl-CoA) 0.001 M, Km(Ni2+) 0.000609 ± 7e-06 M, concentration(unknown compound) 2e-08 M, kcat 0.12 ± 0.01 s^-1, concentration(alpha-Ketovaline) 0.0005 M, kcat/Km(Ni2+) 0.0039 ± 0.0003 M^-1 s^-1, concentration(Ni2+) 0 to 0.006 M
  - H2O + alpha-Ketovaline + Acetyl-CoA => Coenzyme A + 2-Isopropylmalate; rate law Inhibition; recombinant; pH 7.4, 25 °C; Km(Mg2+) 0.000245 ± 2e-05 M, concentration(Mg2+) 0.025 M, concentration(Acetyl-CoA) 0.001 M, concentration(alpha-Ketovaline) 0.0005 M, concentration(Cd2+) 2e-06 to 0.003 M, Ki(Cd2+) 2.5e-06 M, IC50(Cd2+) 0.000205 ± 1.6e-05 M
  - Acetyl-CoA + H2O + alpha-Ketovaline => 2-Isopropylmalate + Coenzyme A; rate law Michaelis-Menten; recombinant; pH 7.4, 25 °C; kcat 0.77 ± 0.02 s^-1, kcat/Km(alpha-Ketovaline) 3.5e-05 ± 2e-06 M^-1 s^-1, concentration(K+) 0.02 M, Km(alpha-Ketovaline) 2.2e-06 ± 1e-07 M
  - H2O + alpha-Ketovaline + Acetyl-CoA => 2-Isopropylmalate + Coenzyme A; rate law Michaelis-Menten; recombinant; pH 7.5, 25 °C; kcat/Km(Na+) 0.12 ± 0.02 M^-1 s^-1, Km(Na+) 0.073 ± 0.012 M, kcat 0.85 ± 0.03 s^-1, concentration(Acetyl-CoA) 0.001 M, concentration(alpha-Ketovaline) 0.0005 M
  - alpha-Ketovaline + Acetyl-CoA + H2O => 2-Isopropylmalate + Coenzyme A; rate law Michaelis-Menten; recombinant; pH 7.5, 25 °C; concentration(alpha-Ketovaline) 0.0005 M, kcat/Km(K+) 5.5 ± 1.38 M^-1 s^-1, kcat 2.18 ± 0.03 s^-1, concentration(Acetyl-CoA) 0.001 M, Km(K+) 0.004 ± 0.001 M
  - alpha-Ketovaline + Acetyl-CoA + H2O => Coenzyme A + 2-Isopropylmalate; rate law Michaelis-Menten; recombinant; pH 7.4, 25 °C; Km(Acetyl-CoA) 0.000103 ± 9e-06 M, concentration(Mg2+) 0.025 M, kcat 3.2 ± 0.04 s^-1, kcat/Km(Acetyl-CoA) 0.00034 ± 3e-05 M^-1 s^-1
  - alpha-Ketovaline + Acetyl-CoA + H2O => 2-Isopropylmalate + Coenzyme A; rate law Michaelis-Menten; recombinant; pH 7.4, 25 °C; Km(Acetyl-CoA) 0.00012 ± 5e-06 M, concentration(Mg2+) 0.025 M, kcat/Km(Acetyl-CoA) 0.00028 ± 1e-05 M^-1 s^-1, kcat 2.9 ± 0.02 s^-1
  - H2O + Acetyl-CoA + alpha-Ketovaline => Coenzyme A + 2-Isopropylmalate; rate law Substrate inhibition; recombinant; pH 7.4, 25 °C; Ki(Acetyl-CoA) 0.0036 ± 0.0012 M, kcat/Km(Acetyl-CoA) 0.00034 ± 5e-05 M^-1 s^-1, kcat 1.69 ± 0.04 s^-1, Km(Acetyl-CoA) 5e-05 ± 8e-06 M
Mycobacterium tuberculosis: 2-isopropylmalate synthase (EC 2.3.3.13), leuA (P9WQB3). Source: Kinetic analysis of the effects of monovalent cations and divalent metals on the activity of Mycobacterium tuberculosis alpha-isopropylmalate synthase (PMID 16684501).
  - Acetyl-CoA + alpha-Ketovaline + H2O => Coenzyme A + 2-Isopropylmalate; activated by Li+; rate law Michaelis-Menten; recombinant; pH 7.5, 25 °C; concentration(unknown compound) 2e-08 M, Km(Li+) 0.018 ± 0.013 M, kcat 0.12 ± 0.01 s^-1, concentration(Acetyl-CoA) 0.001 M, concentration(alpha-Ketovaline) 0.0005 M, concentration(Li+) 0 to 0.125 M, kcat/Km(Li+) 6.7 ± 4.8 M^-1 s^-1
  - alpha-Ketovaline + H2O + Acetyl-CoA => 2-Isopropylmalate + Coenzyme A; activated by Na+; rate law Michaelis-Menten; recombinant; pH 7.5, 25 °C; kcat/Km(Na+) 12 ± 2 M^-1 s^-1, concentration(unknown compound) 2e-08 M, Km(Na+) 0.073 ± 0.012 M, concentration(Acetyl-CoA) 0.001 M, concentration(alpha-Ketovaline) 0.0005 M, concentration(Na+) 0 to 0.5 M, kcat 0.85 ± 0.03 s^-1
  - H2O + Acetyl-CoA + alpha-Ketovaline => 2-Isopropylmalate + Coenzyme A; activated by K+; rate law Michaelis-Menten; recombinant; pH 7.5, 25 °C; Km(K+) 0.004 ± 0.001 M, concentration(alpha-Ketovaline) 0.0005 M, kcat 2.18 ± 0.03 s^-1, concentration(Acetyl-CoA) 0.001 M, concentration(unknown compound) 2e-08 M, concentration(K+) 0 to 0.5 M, kcat/Km(K+) 550 ± 136 M^-1 s^-1
  - alpha-Ketovaline + Acetyl-CoA + H2O => 2-Isopropylmalate + Coenzyme A; activated by NH4+; rate law Michaelis-Menten; recombinant; pH 7.5, 25 °C; concentration(Acetyl-CoA) 0.001 M, concentration(alpha-Ketovaline) 0.0005 M, kcat 2.05 ± 0.05 s^-1, concentration(unknown compound) 2e-08 M, Km(NH4+) 0.025 ± 0.0015 M, kcat/Km(NH4+) 82 ± 5.3 M^-1 s^-1, concentration(NH4+) 0 to 0.125 M
  - H2O + alpha-Ketovaline + Acetyl-CoA => 2-Isopropylmalate + Coenzyme A; activated by Co2+; rate law Michaelis-Menten; recombinant; pH 7.4, 25 °C; concentration(Acetyl-CoA) 0.001 M, concentration(alpha-Ketovaline) 0.0005 M, concentration(Co2+) 0 to 0.005 M, kcat/Km(Co2+) 0.052 ± 0.01 M^-1 s^-1, concentration(unknown compound) 2e-08 M, Km(Co2+) 0.00018 ± 3.4e-05 M, kcat 0.93 ± 0.03 s^-1
  - Acetyl-CoA + alpha-Ketovaline + H2O => Coenzyme A + 2-Isopropylmalate; activated by Ca2+; rate law Michaelis-Menten; recombinant; pH 7.4, 25 °C; concentration(Acetyl-CoA) 0.001 M, kcat 0.09 ± 0.01 s^-1, Km(Ca2+) 0.000403 ± 0.000184 M, kcat/Km(Ca2+) 0.002 ± 0.001 M^-1 s^-1, concentration(Ca2+) 0 to 0.005 M, concentration(alpha-Ketovaline) 0.0005 M, concentration(unknown compound) 2e-08 M
  - H2O + Acetyl-CoA + alpha-Ketovaline => 2-Isopropylmalate + Coenzyme A; activated by Mg2+; inhibited by Zn2+; rate law Inhibition; recombinant; pH 7.4, 25 °C; concentration(Mg2+) 0.025 M, concentration(Zn2+) 2e-07 to 0.001 M, Km(Mg2+) 0.000245 ± 2e-05 M, Ki(Zn2+) 3.7e-07 M, concentration(alpha-Ketovaline) 0.0005 M, concentration(Acetyl-CoA) 0.001 M, IC50(Zn2+) 3.1e-05 ± 2e-06 M
  - H2O + alpha-Ketovaline + Acetyl-CoA => 2-Isopropylmalate + Coenzyme A; activated by Mn2+, Na+; rate law Michaelis-Menten; recombinant; pH 7.5, 25 °C; concentration(alpha-Ketovaline) 0.0005 M, concentration(Acetyl-CoA) 0.001 M, Km(Na+) 0.06 ± 0.002 M, kcat 0.83 ± 0.08 s^-1, kcat/Km(Na+) 0.14 ± 0.01 M^-1 s^-1
  - alpha-Ketovaline + Acetyl-CoA + H2O => Coenzyme A + 2-Isopropylmalate; activated by K+, Mn2+; rate law Michaelis-Menten; recombinant; pH 7.5, 25 °C; Km(K+) 0.003 ± 0.001 M, kcat/Km(K+) 5.3 ± 1.8 M^-1 s^-1, concentration(Acetyl-CoA) 0.001 M, concentration(alpha-Ketovaline) 0.0005 M, kcat 1.79 ± 0.11 s^-1
  - H2O + alpha-Ketovaline + Acetyl-CoA => Coenzyme A + 2-Isopropylmalate; activated by Mn2+, Rb+; rate law Michaelis-Menten; recombinant; pH 7.5, 25 °C; concentration(Acetyl-CoA) 0.001 M, concentration(alpha-Ketovaline) 0.0005 M, kcat/Km(Rb+) 2.6 ± 0.88 M^-1 s^-1, kcat 1.67 ± 0.11 s^-1, Km(Rb+) 0.006 ± 0.002 M
  - H2O + Acetyl-CoA + alpha-Ketovaline => Coenzyme A + 2-Isopropylmalate; activated by Li+, Mg2+; rate law Substrate inhibition; recombinant; pH 7.4, 25 °C; concentration(Acetyl-CoA) 0.001 M, concentration(alpha-Ketovaline) 0.0005 M, Ki(Mg2+) 0.17 ± 0.076 M, Km(Mg2+) 0.0011 ± 0.0002 M, kcat/Km(Mg2+) 0.83 ± 0.18 M^-1 s^-1, kcat 0.09 ± 0.01 s^-1, concentration(Li+) 0.5 M
  - Acetyl-CoA + alpha-Ketovaline + H2O => Coenzyme A + 2-Isopropylmalate; activated by K+, Mg2+; rate law Michaelis-Menten; recombinant; pH 7.4, 25 °C; kcat 3.4 ± 0.03 s^-1, kcat/Km(Mg2+) 14 ± 1.2 M^-1 s^-1, concentration(alpha-Ketovaline) 0.0005 M, concentration(Acetyl-CoA) 0.001 M, Km(Mg2+) 0.00024 ± 2e-05 M
  - Acetyl-CoA + H2O + alpha-Ketovaline => 2-Isopropylmalate + Coenzyme A; activated by Mn2+, Li+; rate law Substrate inhibition; recombinant; pH 7.4, 25 °C; concentration(alpha-Ketovaline) 0.0005 M, kcat/Km(Mn2+) 37 ± 5.1 M^-1 s^-1, kcat 0.56 ± 0.02 s^-1, Km(Mn2+) 0.00015 ± 2e-05 M, Ki(Mn2+) 0.014 ± 0.002 M, concentration(Acetyl-CoA) 0.001 M, concentration(Li+) 0.5 M
  - H2O + alpha-Ketovaline + Acetyl-CoA => 2-Isopropylmalate + Coenzyme A; activated by K+, Mn2+; rate law Michaelis-Menten; recombinant; pH 7.4, 25 °C; kcat 1.1 ± 0.05 s^-1, Km(Mn2+) 0.00032 ± 6e-05 M, concentration(alpha-Ketovaline) 0.0005 M, concentration(Acetyl-CoA) 0.001 M, kcat/Km(Mn2+) 34 ± 6.6 M^-1 s^-1
  - H2O + Acetyl-CoA + alpha-Ketovaline => 2-Isopropylmalate + Coenzyme A; activated by K+, Mg2+; rate law Michaelis-Menten; recombinant; pH 7.4, 25 °C; concentration(Mg2+) 0.025 M, kcat 3.2 ± 0.04 s^-1, kcat/Km(alpha-Ketovaline) 2.1e-05 ± 1e-06 M^-1 s^-1, Km(alpha-Ketovaline) 1.6e-05 ± 1e-06 M
  - H2O + Acetyl-CoA + alpha-Ketovaline => 2-Isopropylmalate + Coenzyme A; activated by Rb+, Mg2+; rate law Michaelis-Menten; recombinant; pH 7.4, 25 °C; concentration(Mg2+) 0.025 M, Km(alpha-Ketovaline) 1.9e-05 ± 1e-06 M, kcat 2.9 ± 0.02 s^-1, kcat/Km(alpha-Ketovaline) 1.5e-05 ± 1e-06 M^-1 s^-1
  - alpha-Ketovaline + H2O + Acetyl-CoA => Coenzyme A + 2-Isopropylmalate; activated by Mg2+, K+; rate law Michaelis-Menten; recombinant; pH 7.4, 25 °C; concentration(K+) 0.02 M, kcat 3.5 ± 0.1 s^-1, kcat/Km(alpha-Ketovaline) 0.00034 ± 3e-06 M^-1 s^-1, Km(alpha-Ketovaline) 1.2e-05 ± 1e-06 M
  - alpha-Ketovaline + H2O + Acetyl-CoA => 2-Isopropylmalate + Coenzyme A; activated by K+, Mn2+; rate law Michaelis-Menten; recombinant; pH 7.4, 25 °C; concentration(K+) 0.02 M, Km(alpha-Ketovaline) 1.7e-06 ± 2e-07 M, kcat 1.69 ± 0.04 s^-1, kcat/Km(alpha-Ketovaline) 7.2e-05 ± 9e-06 M^-1 s^-1
  - alpha-Ketovaline + Acetyl-CoA + H2O => 2-Isopropylmalate + Coenzyme A; activated by Mg2+, Rb+; rate law Michaelis-Menten; recombinant; pH 7.5, 25 °C; concentration(Acetyl-CoA) 0.001 M, concentration(alpha-Ketovaline) 0.0005 M, kcat/Km(Rb+) 1.5 ± 0.19 M^-1 s^-1, kcat 2.05 ± 0.03 s^-1, Km(Rb+) 0.014 ± 0.001 M
  - Acetyl-CoA + alpha-Ketovaline + H2O => Coenzyme A + 2-Isopropylmalate; activated by K+, Mg2+; rate law Michaelis-Menten; recombinant; pH 7.4, 25 °C; concentration(K+) 0.02 M, kcat/Km(Acetyl-CoA) 0.00015 ± 1e-05 M^-1 s^-1, Km(Acetyl-CoA) 0.000138 ± 8e-06 M, kcat 3.5 ± 0.1 s^-1
  - Acetyl-CoA + alpha-Ketovaline + H2O => 2-Isopropylmalate + Coenzyme A; activated by Co2+, K+; rate law Michaelis-Menten; recombinant; pH 7.4, 25 °C; Km(Acetyl-CoA) 3.7e-05 ± 4e-06 M, kcat 0.77 ± 0.02 s^-1, kcat/Km(Acetyl-CoA) 0.00025 ± 3e-05 M^-1 s^-1, concentration(K+) 0.02 M
Mycobacterium tuberculosis: 2-isopropylmalate synthase (EC 2.3.3.13), leuA (P9WQB3). Source: Kinetic and chemical mechanism of alpha-isopropylmalate synthase from Mycobacterium tuberculosis (PMID 16846242).
  - H2O + alpha-Ketovaline + Acetyl-CoA => Coenzyme A + 2-Isopropylmalate; rate law Michaelis-Menten; recombinant; pH 7.4, 25 °C; Km(alpha-Ketovaline) 1.2e-05 ± 1e-06 M, concentration(Acetyl-CoA) 0.001 M, kcat 3.5 ± 0.1 s^-1, concentration(unknown compound) 2e-08 M, kcat/Km(alpha-Ketovaline) 3.4e+06 ± 2.6e+04 M^-1 s^-1
  - Acetyl-CoA + alpha-Ketovaline + H2O => 2-Isopropylmalate + Coenzyme A; rate law Michaelis-Menten; recombinant; pH 7.4, 25 °C; kcat/Km(Acetyl-CoA) 1.5e+04 ± 900 M^-1 s^-1, kcat 2.1 ± 0.1 s^-1, concentration(alpha-Ketovaline) 0.00025 M, concentration(unknown compound) 2e-08 M, Km(Acetyl-CoA) 0.000136 ± 5e-06 M
  - H2O + alpha-Ketovaline + Acetyl-CoA => 2-Isopropylmalate + Coenzyme A; rate law Noncompetitive product inhibition; recombinant; pH 7.4, 25 °C; concentration(unknown compound) 2e-08 M, concentration(alpha-Ketovaline) 6e-05 M, Ki(2-Isopropylmalate) 7e-05 ± 4e-05 M, kcat 2.1 ± 0.1 s^-1, Ki(Acetyl-CoA) 2e-05 ± 3e-05 M, Km(Acetyl-CoA) 0.000136 ± 5e-06 M
  - Acetyl-CoA + H2O + alpha-Ketovaline => 2-Isopropylmalate + Coenzyme A; rate law Competitive product inhibition; recombinant; pH 7.4, 25 °C; concentration(unknown compound) 2e-08 M, kcat 3.5 ± 0.1 s^-1, Km(alpha-Ketovaline) 1.2e-05 ± 1e-06 M, Ki(2-Isopropylmalate) 0.0002 ± 0.00015 M, concentration(Acetyl-CoA) 0.001 M
  - alpha-Ketovaline + H2O + Acetyl-CoA => Coenzyme A + 2-Isopropylmalate; inhibited by (S)-2-Hydroxyisovalerate; rate law Noncompetitive inhibition; recombinant; pH 7.4, 25 °C; Ki((S)-2-Hydroxyisovalerate) 0.0207 ± 0.0053 M, concentration(unknown compound) 2e-08 M, concentration(Acetyl-CoA) 0.001 M, Ki((S)-2-Hydroxyisovalerate) 0.0017 ± 0.0006 M, Km(alpha-Ketovaline) 1.2e-05 ± 1e-06 M, kcat 3.5 ± 0.1 s^-1
  - alpha-Ketovaline + Acetyl-CoA + H2O => 2-Isopropylmalate + Coenzyme A; inhibited by dethio-CoA; rate law Noncompetitive inhibition; recombinant; pH 7.4, 25 °C; kcat 3.5 ± 0.1 s^-1, concentration(Acetyl-CoA) 0.001 M, concentration(unknown compound) 2e-08 M, Ki(dethio-CoA) 0.0018 ± 0.0002 M, Km(alpha-Ketovaline) 1.2e-05 ± 1e-06 M, Ki(dethio-CoA) 0.0024 ± 0.0006 M
  - H2O + Acetyl-CoA + alpha-Ketovaline => Coenzyme A + 2-Isopropylmalate; inhibited by dethio-CoA; rate law Competitive inhibition; recombinant; pH 7.4, 25 °C; concentration(unknown compound) 2e-08 M, Km(Acetyl-CoA) 0.000136 ± 5e-06 M, kcat 2.1 ± 0.1 s^-1, concentration(alpha-Ketovaline) 0.0005 M, Ki(dethio-CoA) 0.00106 ± 4e-05 M